Endokinin D
KEGG compound C16101

[Properties]
* Sequence: Val Gly Ala Tyr Gln Leu Glu His Thr Phe Gln Gly Leu Leu-NH2
* Type: Peptide
* Organism: Homo sapiens

[Pathways]
* Neuroactive ligand signaling (map04082)

[Classification]
* Bioactive peptides > Neuropeptides > Tachykinin

[Cross-references]
* PubChem: 47205411
* ChEBI: 80315
* J-GLOBAL: J2.008.489H
